Automatic matches of the figure's words to Homo sapiens gene names (unchecked): ATRIP, ATR, CDK1, TOPBP1

Caption: Schematic model showing that NRF2 was translocated to DSB sites, promoted the phosphorylation of RPA32, and activated the ATR/CHK1 pathway by recruiting TOPBP1 to DNA damage sites
Paper: NRF2 promotes radiation resistance by cooperating with TOPBP1 to activate the ATR-CHK1 signaling pathway. Xiaohui Sun, et al. Theranostics. 2024;14(2). PMC10758056, F8
Pathway figure: NRF2 promotes radiation resistance by cooperating with TOPBP1 to activate the ATR-CHK1 signaling pathway
